A KEGG ortholog group

Reactions catalysed
- Retinoate + [Reduced NADPH---hemoprotein reductase] + Oxygen <=> all-trans-18-Hydroxyretinoic acid + [Oxidized NADPH---hemoprotein reductase] + H2O (R08390)
- Retinoate + [Reduced NADPH---hemoprotein reductase] + Oxygen <=> all-trans-4-Hydroxyretinoic acid + [Oxidized NADPH---hemoprotein reductase] + H2O (R08392)

Pathways
- Retinol metabolism (map00830)
- Metabolic pathways (map01100)

Diseases
- Radiohumeral fusions with other skeletal and craniofacial anomalies (H02766)

Functional classification
- KEGG Orthology (KO) > Brite Hierarchies > Protein families: metabolism > Cytochrome P450
- Cytochrome P450 > Cytochrome P450, animal type > CYP26 family

Name of this ortholog: cytochrome P450 family 26 subfamily B
KEGG ortholog K12664
Symbol: CYP26B
EC: 1.14.14.-

Genes in model organisms
- Homo sapiens (human): CYP26B1
- Mus musculus (house mouse): Cyp26b1
- Rattus norvegicus (rat): Cyp26b1
- Danio rerio (zebrafish): cyp26b1

References
- White JA et al. Identification of the human cytochrome P450, P450RAI-2, which is predominantly expressed in the adult cerebellum and is responsible for all-trans-retinoic acid metabolism. Proc Natl Acad Sci U S A 97:6403-8 (2000) PMID:10823918 [CYP26B1]
